Functional role of PP2C enzymes in yeast MAPK pathway regulation and organelle inheritance
Type 2C Protein Phosphatases in Fungi  . Joaquín Ariño, et al. Eukaryot Cell. 2011 Jan;10(1):21-33. PMC3019798, Fig. 2

Functional role of PP2C enzymes in yeast MAPK pathway regulation and organelle inheritance. (a) Regulation of MAPK pathways. Different S. cerevisiae and S. pombe pathways are depicted, indicating the triggering stimuli and the transcription factors involved in the response. The three layers defining the MAPK pathways are shaded in gray. Discontinuous lines denote suspected or still poorly characterized interactions. See text for details. (b) The central role of Ptc1 and the different proteins presumed to mediate the phosphatase function on organelle inheritance. Note that only endoplasmic reticulum and mitochondrial inheritances seem to require Slt2 MAPK intervention.

Text mining of the figure suggests these Homo sapiens genes: MAPK11, MAP2K6, MAPK13, MAPK12, MAP2K5, BUB1B, MAPK8, MAP2K3, RIMS1, MAPK10, PCK2, MAPK3, TMEM50A, MAPK1, MAPK9, NCOA4, MAP2K4, ATF1, PCM1, MAPK14, MAP2K7, HMBOX1, STK24
